N-(5Z,8Z,11Z,14Z-eicosatetraenoyl)-ethanolamine phosphate + H2O = N-(5Z,8Z,11Z,14Z-eicosatetraenoyl)-ethanolamine + phosphate
Rhea reaction RHEA:56532

Left side:
- N-(5Z,8Z,11Z,14Z-eicosatetraenoyl)-ethanolamine phosphate [N-arachidonoylethanolamine phosphate(2−)]: CHEBI:131894; formula C22H36NO5P, charge -2; SMILES CCCCC/C=C\C/C=C\C/C=C\C/C=C\CCCC(=O)NCCOP(=O)([O-])[O-]
- H2O [water]: CHEBI:15377; formula H2O, charge 0; SMILES O
Right side:
- N-(5Z,8Z,11Z,14Z-eicosatetraenoyl)-ethanolamine [anandamide]: CHEBI:2700; formula C22H37NO2, charge 0; SMILES CCCCC/C=C\C/C=C\C/C=C\C/C=C\CCCC(=O)NCCO
- phosphate [hydrogenphosphate]: CHEBI:43474; formula HO4P, charge -2; SMILES O=P([O-])([O-])O
Reaction SMILES (left to right): CCCCC/C=C\C/C=C\C/C=C\C/C=C\CCCC(=O)NCCOP(=O)([O-])[O-].[H]O[H]>>CCCCC/C=C\C/C=C\C/C=C\C/C=C\CCCC(=O)NCCO.O=P([O-])([O-])O
Status: approved, chemically balanced.
Specific form of: an N-acylethanolamine phosphate + H2O = an N-acylethanolamine + phosphate (RHEA:62172)

Enzymes curated in Swiss-Prot (2 proteins, 2 organisms):
- Mus musculus (Mouse): Ptpn22, Tyrosine-protein phosphatase non-receptor type 22 (P29352; physiological direction left-to-right; experimental; PMID:16938887)
- Homo sapiens (Human): PTPN22, Tyrosine-protein phosphatase non-receptor type 22 (Q9Y2R2; physiological direction left-to-right; by similarity)

Literature: PMID:16938887
